Caption: The symbiotic methylamines’ metabolic pathway (A) and their putative mechanism of liver toxicity (B). The OPLS-derived correlation is represented by standard color-coding for each metabolite: red square, positive correlation; green square, negative correlation, meaning a higher (lower) metabolite concentration in the corresponding group. FFA, free fatty acids.
Paper: Metabolic profiling reveals a contribution of gut microbiota to fatty liver phenotype in insulin-resistant mice. Marc-Emmanuel Dumas, et al. Proc Natl Acad Sci U S A. 2006 Aug 15;103(33):12511-12516. PMC1567909, F3
Pathway figure: The symbiotic methylamines’ metabolic pathway (A) and their putative mechanism of liver toxicity (B)
